Chloroquine (part 3 of 3)
Mus musculus, Comparative Toxicogenomics Database, MeSH D002738

- Chloroquine inhibits the reaction [MIRLET7G mRNA results in decreased cellular metabolic process], in Granulosa Cells (PMID 27417237)
- Chloroquine promotes the reaction [fosbretabulin results in decreased cellular metabolic process], in Bone and Bones, Cell Line, Tumor (PMID 28906492)
- Chloroquine promotes the reaction [triethylene glycol dimethacrylate results in decreased cellular metabolic process], in Odontoblasts, Cell Line (PMID 33684387)
- Chloroquine results in decreased cellular metabolic process, in Skin, Cell Line, Tumor (PMID 31310755)
- Chloroquine results in decreased cellular metabolic process, in RAW 264.7 Cells (PMID 28134560)
- Chloroquine results in decreased cellular metabolic process, in Bone and Bones, Cell Line, Tumor (PMID 28906492)
- [E 64 co-treated with pepstatin] inhibits the reaction [Chloroquine results in decreased cellular metabolic process], in Skin, Cell Line, Tumor (PMID 31310755)
- quinoline-val-asp(OMe)-CH2-OPH inhibits the reaction [Chloroquine results in decreased cellular metabolic process], in Skin, Cell Line, Tumor (PMID 31310755)
- SB 203580 promotes the reaction [Chloroquine results in decreased cellular metabolic process], in Skin, Cell Line, Tumor (PMID 31310755)
- Chloroquine inhibits the reaction [[[Cisplatin results in increased cellular response to xenobiotic stimulus] which results in increased release from viral latency] which results in increased viral DNA genome replication] (PMID 30550853)
- 3,4-Dichloro-N-methyl-N-(2-(1-pyrrolidinyl)-cyclohexyl)-benzeneacetamide, (trans)-Isomer inhibits the reaction [Chloroquine results in increased chemosensory behavior], in Skin (PMID 29669290)
- Butorphanol inhibits the reaction [Chloroquine results in increased chemosensory behavior], in Skin (PMID 29669290)
- Chloroquine results in increased chemosensory behavior, in Skin (PMID 29669290)
- GRPR protein affects the reaction [3,4-Dichloro-N-methyl-N-(2-(1-pyrrolidinyl)-cyclohexyl)-benzeneacetamide, (trans)-Isomer inhibits the reaction [Chloroquine results in increased chemosensory behavior]], in Skin (PMID 29669290)
- GRPR protein affects the reaction [Butorphanol inhibits the reaction [Chloroquine results in increased chemosensory behavior]], in Skin (PMID 29669290)
- OPRK1 protein affects the reaction [3,4-Dichloro-N-methyl-N-(2-(1-pyrrolidinyl)-cyclohexyl)-benzeneacetamide, (trans)-Isomer inhibits the reaction [Chloroquine results in increased chemosensory behavior]], in Skin (PMID 29669290)
- OPRK1 protein affects the reaction [Butorphanol inhibits the reaction [Chloroquine results in increased chemosensory behavior]], in Skin (PMID 29669290)
- PDYN protein inhibits the reaction [Chloroquine results in increased chemosensory behavior], in Skin (PMID 29669290)
- PRKCD protein affects the reaction [3,4-Dichloro-N-methyl-N-(2-(1-pyrrolidinyl)-cyclohexyl)-benzeneacetamide, (trans)-Isomer inhibits the reaction [Chloroquine results in increased chemosensory behavior]], in Skin (PMID 29669290)
- PRKCD protein affects the reaction [Butorphanol inhibits the reaction [Chloroquine results in increased chemosensory behavior]], in Skin (PMID 29669290)
- PRKCD protein affects the reaction [Chloroquine results in increased chemosensory behavior], in Skin (PMID 29669290)
- Tetradecanoylphorbol Acetate inhibits the reaction [Chloroquine results in increased chemosensory behavior], in Skin (PMID 29669290)
- Chloroquine inhibits the reaction [trichostatin A inhibits the reaction [Cisplatin results in decreased creatinine metabolic process]], in Serum (PMID 29476062)
- Chloroquine inhibits the reaction [trichostatin A inhibits the reaction [[Cisplatin results in decreased creatinine metabolic process] which results in increased abundance of Creatinine]], in Serum (PMID 29476062)
- Chloroquine promotes the reaction [Cisplatin results in decreased creatinine metabolic process], in Serum (PMID 29476062)
- Chloroquine promotes the reaction [[Cisplatin results in decreased creatinine metabolic process] which results in increased abundance of Creatinine], in Serum (PMID 29476062)
- Chloroquine results in increased cysteine-type endopeptidase activity involved in apoptotic process, in Skin, Cell Line, Tumor (PMID 31310755)
- CEBPB protein alternative form promotes the reaction [[Chloroquine co-treated with Bortezomib] results in increased dendritic cell migration], in Mammary Glands, Animal, Cell Line, Tumor (PMID 30482226)
- [Chloroquine co-treated with Bortezomib] results in increased dendritic cell migration, in Mammary Glands, Animal, Cell Line, Tumor (PMID 30482226)
- Doxorubicin promotes the reaction [CEBPB protein alternative form promotes the reaction [[Chloroquine co-treated with Bortezomib] results in increased dendritic cell migration]], in Mammary Glands, Animal, Cell Line, Tumor (PMID 30482226)
- [Bortezomib co-treated with Chloroquine] results in increased doxorubicin transport, in Mammary Glands, Animal, Cell Line, Tumor (PMID 30482226)
- [[Bortezomib co-treated with Chloroquine] results in increased doxorubicin transport] which results in increased import of Doxorubicin, in Mammary Glands, Animal, Cell Line, Tumor (PMID 30482226)
- Chloroquine inhibits the reaction [INS protein results in increased establishment of protein localization to plasma membrane], in 3T3-L1 Cells (PMID 30591588)
- Chloroquine inhibits the reaction [[INS protein results in increased establishment of protein localization to plasma membrane] which affects the localization of SLC2A4 protein], in 3T3-L1 Cells (PMID 30591588)
- Chloroquine inhibits the reaction [[Methylmercury Compounds promotes the reaction [[1-Methyl-3-isobutylxanthine co-treated with Dexamethasone co-treated with INS protein] results in increased fat cell differentiation]] which results in increased expression of ADIPOQ protein], in 3T3-L1 Cells (PMID 36708982)
- Chloroquine inhibits the reaction [[Methylmercury Compounds promotes the reaction [[1-Methyl-3-isobutylxanthine co-treated with Dexamethasone co-treated with INS protein] results in increased fat cell differentiation]] which results in increased expression of FABP4 protein], in 3T3-L1 Cells (PMID 36708982)
- Chloroquine inhibits the reaction [[Methylmercury Compounds promotes the reaction [[1-Methyl-3-isobutylxanthine co-treated with Dexamethasone co-treated with INS protein] results in increased fat cell differentiation]] which results in increased expression of PPARG protein], in 3T3-L1 Cells (PMID 36708982)
- Chloroquine inhibits the reaction [[Cisplatin affects glutathione metabolic process] which results in decreased abundance of Glutathione], in Organ of Corti, Hair Cells, Auditory, Outer, Cell Line (PMID 34302894)
- Chloroquine promotes the reaction [Sunitinib results in increased glutathione peroxidase activity], in Skin, Peritoneum (PMID 24751611)
- Chloroquine results in decreased glutathione peroxidase activity, in Blood, Leukocytes, Mononuclear (PMID 23607047)
- Quercetin inhibits the reaction [Chloroquine results in decreased glutathione peroxidase activity], in Blood, Leukocytes, Mononuclear (PMID 23607047)
- Chloroquine inhibits the reaction [Cisplatin affects iron ion homeostasis], in Organ of Corti, Hair Cells, Auditory, Outer, Cell Line, Intracellular Space (PMID 34302894)
- Chloroquine inhibits the reaction [[Cisplatin affects lipid catabolic process] which results in increased abundance of Malondialdehyde], in Organ of Corti, Hair Cells, Auditory, Outer, Cell Line, Intracellular Space (PMID 34302894)
- Chloroquine inhibits the reaction [[Cisplatin affects lipid catabolic process] which results in increased oxidation of C11-BODIPY(581-591)], in Organ of Corti, Hair Cells, Auditory, Outer, Cell Line, Intracellular Space (PMID 34302894)
- Chloroquine inhibits the reaction [Methylmercury Compounds promotes the reaction [[1-Methyl-3-isobutylxanthine co-treated with Dexamethasone co-treated with INS protein] results in increased lipid droplet formation]], in 3T3-L1 Cells, Intracellular Space (PMID 36708982)
- Chloroquine inhibits the reaction [trigonelline inhibits the reaction [Palmitic Acid results in increased lipid droplet formation]], in Hepatocytes, Cell Line (PMID 30208301)
- Chloroquine promotes the reaction [VCP protein mutant form results in increased lipid droplet formation], in Quadriceps Muscle (PMID 25884947)
- Chloroquine results in increased lipid droplet formation, in Hepatocytes, Cell Line (PMID 30208301)
- Chloroquine results in increased lysosomal lumen pH elevation, in Astrocytes, Cells, Cultured (PMID 28182653)
- Chloroquine promotes the reaction [Acetaminophen results in increased lysosome], in Liver, Mitochondria (PMID 25752611)
- Chloroquine results in decreased membrane organization, in Skin, Cell Line, Tumor (PMID 31310755)
- Chloroquine inhibits the reaction [coenzyme Q10 inhibits the reaction [Acetaminophen results in increased necrotic cell death]], in Liver (PMID 33271250)
- Chloroquine promotes the reaction [Acetaminophen results in increased necrotic cell death], in Liver (PMID 33271250)
- Chloroquine affects negative regulation of autophagy, in Heart (PMID 23274061)
- Chloroquine results in increased negative regulation of autophagy, in Adipocytes, Brown (PMID 30209975)
- Chloroquine promotes the reaction [Arsenic results in increased negative regulation of lysosomal membrane permeability], in Hepatocytes, Cells, Cultured, Lysosomes (PMID 36117518)
- Chloroquine results in increased negative regulation of mitochondrial membrane potential, in Skin, Cell Line, Tumor, Intracellular Space (PMID 31310755)
- Bortezomib promotes the reaction [Chloroquine results in increased nitric oxide biosynthetic process], in Mammary Glands, Animal, Cell Line, Tumor (PMID 30482226)
- Bortezomib promotes the reaction [[Chloroquine results in increased nitric oxide biosynthetic process] which results in increased abundance of Nitric Oxide], in Mammary Glands, Animal, Cell Line, Tumor (PMID 30482226)
- Chloroquine promotes the reaction [Bortezomib results in increased nitric oxide biosynthetic process], in Mammary Glands, Animal, Cell Line, Tumor (PMID 30482226)
- Chloroquine promotes the reaction [[Bortezomib results in increased nitric oxide biosynthetic process] which results in increased abundance of Nitric Oxide], in Mammary Glands, Animal, Cell Line, Tumor (PMID 30482226)
- Chloroquine promotes the reaction [Sunitinib results in increased nitric oxide biosynthetic process], in Skin, Peritoneum (PMID 24751611)
- Chloroquine results in increased nitric oxide biosynthetic process, in Mammary Glands, Animal, Cell Line, Tumor (PMID 30482226)
- [Chloroquine results in increased nitric oxide biosynthetic process] which results in increased abundance of Nitric Oxide, in Mammary Glands, Animal, Cell Line, Tumor (PMID 30482226)
- Bortezomib promotes the reaction [Chloroquine results in increased nitric-oxide synthase activity], in Mammary Glands, Animal, Cell Line, Tumor (PMID 30482226)
- Chloroquine promotes the reaction [Bortezomib results in increased nitric-oxide synthase activity], in Mammary Glands, Animal, Cell Line, Tumor (PMID 30482226)
- Chloroquine results in increased nitric-oxide synthase activity, in Mammary Glands, Animal, Cell Line, Tumor (PMID 30482226)
- 2-(2-amino-3-methoxyphenyl)-4H-1-benzopyran-4-one promotes the reaction [Chloroquine results in increased phosphatidylserine exposure on apoptotic cell surface], in Skin, Cell Line, Tumor (PMID 31310755)
- Chloroquine results in increased phosphatidylserine exposure on apoptotic cell surface, in Skin, Cell Line, Tumor (PMID 31310755)
- SB 203580 promotes the reaction [Chloroquine results in increased phosphatidylserine exposure on apoptotic cell surface], in Skin, Cell Line, Tumor (PMID 31310755)
- Chloroquine results in decreased pH reduction, in Skin, Cell Line, Tumor, Intracellular Space (PMID 31310755)
- Chloroquine inhibits the reaction [Cadmium results in increased positive regulation of apoptotic process], in Spleen (PMID 30985881)
- Chloroquine promotes the reaction [Zearalenone results in increased positive regulation of apoptotic process], in Granulosa Cells, Cells, Cultured (PMID 30394307)
- Chloroquine promotes the reaction [Zearalenone results in increased positive regulation of autophagy], in Granulosa Cells, Cells, Cultured (PMID 30394307)
- Chloroquine results in increased positive regulation of cell death, in Mammary Glands, Animal, Cells, Cultured (PMID 25330770)
- Chloroquine promotes the reaction [VCP protein mutant form results in increased positive regulation of inclusion body assembly], in Quadriceps Muscle (PMID 25884947)
- Chloroquine inhibits the reaction [ginsenoside Rb1 promotes the reaction [alpha-Chlorohydrin results in increased positive regulation of mitophagy]], in Kidney, Mitochondria (PMID 38373586)
- Chloroquine inhibits the reaction [Cadmium Chloride results in increased positive regulation of osteoclast differentiation], in Macrophages, Cell Line, Tumor (PMID 35843418)
- Chloroquine inhibits the reaction [VCP protein mutant form results in increased positive regulation of protein ubiquitination], in Quadriceps Muscle (PMID 25884947)
- Chloroquine inhibits the reaction [ginsenoside Rb1 inhibits the reaction [alpha-Chlorohydrin results in increased positive regulation of pyroptosis]], in Kidney (PMID 38373586)
- Chloroquine inhibits the reaction [ginsenoside Rb1 inhibits the reaction [alpha-Chlorohydrin results in increased positive regulation of reactive oxygen species biosynthetic process]], in Kidney, Mitochondria (PMID 38373586)
- [Chloroquine results in increased positive regulation of reactive oxygen species biosynthetic process] which results in increased abundance of Reactive Oxygen Species, in Ganglia, Spinal, Cell Line, Tumor (PMID 29402411)
- epigallocatechin gallate inhibits the reaction [[Chloroquine results in increased positive regulation of reactive oxygen species biosynthetic process] which results in increased abundance of Reactive Oxygen Species], in Ganglia, Spinal, Cell Line, Tumor (PMID 29402411)
- Chloroquine inhibits the reaction [[lipopolysaccharide, Escherichia coli O111 B4 results in increased protein-containing complex localization] which affects the localization of TLR4 protein], in RAW 264.7 Cells (PMID 22341560)
- Chloroquine inhibits the reaction [[lipopolysaccharide, E coli O55-B5 affects protein import into nucleus] which results in increased import of IRF3 protein], in RAW 264.7 Cells (PMID 28134560)
- Chloroquine inhibits the reaction [[lipopolysaccharide, E coli O55-B5 affects protein import into nucleus] which results in increased import of RELA protein], in RAW 264.7 Cells (PMID 28134560)
- USP25 protein affects the reaction [Chloroquine inhibits the reaction [[lipopolysaccharide, E coli O55-B5 affects protein import into nucleus] which results in increased import of IRF3 protein]], in RAW 264.7 Cells (PMID 28134560)
- USP25 protein affects the reaction [Chloroquine inhibits the reaction [[lipopolysaccharide, E coli O55-B5 affects protein import into nucleus] which results in increased import of RELA protein]], in RAW 264.7 Cells (PMID 28134560)
- [bisphenol A co-treated with Chloroquine] results in increased protein lipidation, in Myoblasts, Cell Line (PMID 34186417)
- [Chloroquine co-treated with coenzyme Q10] results in increased protein lipidation, in Myoblasts, Cell Line (PMID 34186417)
- Chloroquine promotes the reaction [triethylene glycol dimethacrylate results in increased protein lipidation], in Odontoblasts, Cell Line (PMID 33684387)
- Chloroquine results in increased protein lipidation, in Odontoblasts, Cell Line (PMID 33684387)
- Chloroquine results in increased protein lipidation, in RAW 264.7 Cells (PMID 33462182)
- Chloroquine results in increased protein lipidation, in Myoblasts, Cell Line (PMID 34186417)
- Chloroquine promotes the reaction [decamethrin results in increased protein lipidation involved in autophagosome assembly], in Neural Crest, Cell Line, Tumor (PMID 34520793)
- Chloroquine promotes the reaction [Zearalenone results in increased protein lipidation involved in autophagosome assembly], in Granulosa Cells, Cells, Cultured (PMID 30394307)
- Chloroquine results in increased protein lipidation involved in autophagosome assembly, in Granulosa Cells, Cells, Cultured (PMID 30394307)
- Chloroquine results in increased protein lipidation involved in autophagosome assembly, in Neural Crest, Cell Line, Tumor (PMID 34520793)
- decamethrin promotes the reaction [Chloroquine results in increased protein lipidation involved in autophagosome assembly], in Neural Crest, Cell Line, Tumor (PMID 34520793)
- Zearalenone promotes the reaction [Chloroquine results in increased protein lipidation involved in autophagosome assembly], in Granulosa Cells, Cells, Cultured (PMID 30394307)
- Chloroquine promotes the reaction [[Choline deficiency co-treated with Methionine deficiency] results in increased reactive oxygen species biosynthetic process], in Liver, Cell Line (PMID 26498332)
- Chloroquine results in increased reactive oxygen species biosynthetic process, in Skin, Cell Line, Tumor, Intracellular Space (PMID 31310755)
- Chloroquine affects the reaction [[triethylene glycol dimethacrylate affects reactive oxygen species metabolic process] which affects the abundance of Reactive Oxygen Species], in Odontoblasts, Cell Line, Mitochondria (PMID 33684387)
- Chloroquine inhibits the reaction [[Cisplatin affects reactive oxygen species metabolic process] which results in increased abundance of Reactive Oxygen Species], in Organ of Corti, Hair Cells, Auditory, Outer, Cell Line, Intracellular Space (PMID 34302894)
- Chloroquine promotes the reaction [[Arsenic results in increased reactive oxygen species metabolic process] which results in increased abundance of Reactive Oxygen Species], in Hepatocytes, Cells, Cultured, Intracellular Space (PMID 36117518)
- Chloroquine results in increased reactive oxygen species metabolic process, in Blood, Leukocytes, Mononuclear (PMID 23607047)
- Quercetin inhibits the reaction [Chloroquine results in increased reactive oxygen species metabolic process], in Blood, Leukocytes, Mononuclear (PMID 23607047)
- Chloroquine affects regulation of autophagy, in Hepatocytes, Cell Line (PMID 30208301)
- Chloroquine affects the reaction [triethylene glycol dimethacrylate affects regulation of mitochondrial membrane potential], in Odontoblasts, Cell Line, Mitochondria (PMID 33684387)
- Chloroquine results in decreased response to antibiotic, in Kidney (PMID 29476062)
- [Chloroquine results in decreased response to antibiotic] which results in decreased susceptibility to trichostatin A, in Kidney (PMID 29476062)
- Chloroquine results in increased response to antineoplastic agent, in Kidney (PMID 29476062)
- [Chloroquine results in increased response to antineoplastic agent] which results in increased susceptibility to Cisplatin, in Kidney (PMID 29476062)
- Chloroquine results in increased superoxide anion generation, in Skin, Cell Line, Tumor (PMID 31310755)
- Chloroquine results in decreased superoxide dismutase activity, in Blood, Leukocytes, Mononuclear (PMID 23607047)
- Quercetin inhibits the reaction [Chloroquine results in decreased superoxide dismutase activity], in Blood, Leukocytes, Mononuclear (PMID 23607047)
- CEBPB protein alternative form promotes the reaction [[Chloroquine co-treated with Bortezomib] results in increased T cell migration], in Mammary Glands, Animal, Cell Line, Tumor (PMID 30482226)
- [Chloroquine co-treated with Bortezomib] results in increased T cell migration, in Mammary Glands, Animal, Cell Line, Tumor (PMID 30482226)
- Doxorubicin promotes the reaction [CEBPB protein alternative form promotes the reaction [[Chloroquine co-treated with Bortezomib] results in increased T cell migration]], in Mammary Glands, Animal, Cell Line, Tumor (PMID 30482226)
- Chloroquine inhibits the reaction [lipopolysaccharide, Escherichia coli O111 B4 results in increased Toll-like receptor 4 binding], in RAW 264.7 Cells (PMID 22341560)
- Chloroquine inhibits the reaction [trigonelline inhibits the reaction [Palmitic Acid results in increased triglyceride biosynthetic process]], in Hepatocytes, Cell Line (PMID 30208301)
- Chloroquine promotes the reaction [Palmitic Acid results in increased triglyceride biosynthetic process], in Hepatocytes, Cell Line (PMID 30208301)
- Chloroquine inhibits the reaction [Methylmercury Compounds promotes the reaction [[[1-Methyl-3-isobutylxanthine co-treated with Dexamethasone co-treated with INS protein] affects triglyceride metabolic process] which results in increased abundance of Triglycerides]], in 3T3-L1 Cells (PMID 36708982)
- Chloroquine affects the reaction [triethylene glycol dimethacrylate affects ubiquinol-cytochrome-c reductase activity], in Odontoblasts, Cell Line, Mitochondria (PMID 33684387)
- Chloroquine results in decreased viral life cycle (PMID 29175128)
- Chloroquine results in decreased viral life cycle, in Embryo, Mammalian, Fibroblasts (PMID 31251958)
- Chloroquine results in decreased viral life cycle, in Fetus (PMID 31251958)
- Chloroquine results in decreased viral release from host cell, in Blood (PMID 31251958)
- Chloroquine results in decreased viral release from host cell, in Spleen (PMID 31251958)
- Chloroquine results in decreased viral release from host cell, in Placenta (PMID 31251958)
- Chloroquine results in decreased viral release from host cell, in Fetus, Brain (PMID 31251958)
- Chloroquine results in decreased virion component, in Blood (PMID 30918074)
- Chloroquine results in decreased virion component, in Brain (PMID 30918074)
